pinolenyl-coa (cpd30446) in ModelSEED biochemistry

Formed in:
- ATP + CoA + pinolenic acid (18:3(5Z,9Z,12Z)) <=> PPi + AMP + pinolenyl-coa (rxn34756)
Consumed in:
- 1,2-Diacyl-sn-glycerol (1-hexadecanoyl,2-(11Z)-octadecenoyl, 16:0/18:1(11Z)) + pinolenyl-coa <=> CoA + Triacylglycerol (16:0/18:1(11Z)/18:3(5Z,9Z,12Z)) (rxn34803)
- 1,2-Diacyl-sn-glycerol (1-hexadecanoyl,2-(9Z)-octadecenoyl, 16:0/18:1(9Z)) + pinolenyl-coa <=> CoA + Triacylglycerol (16:0/18:1(9Z)/18:3(5Z,9Z,12Z)) (rxn34809)
- 1,2-Diacyl-sn-glycerol (1-octadecanoyl,2-(9Z)-octadecenoyl, 18:0/18:1(9Z)) + pinolenyl-coa <=> CoA + Triacylglycerol (18:0/18:1(9Z)/18:3(5Z,9Z,12Z)) (rxn34815)
- 1,2-Diacyl-sn-glycerol (1,2-di-(11Z)-octadecenoyl, 18:1(11Z)/18:1(11Z)) + pinolenyl-coa <=> CoA + Triacylglycerol (18:1(11Z)/18:1(11Z)/18:3(5Z,9Z,12Z)) (rxn34821)
- 1,2-Diacyl-sn-glycerol (1-(11Z)-octadecenoyl,2-(9Z)-octadecenoyl, 18:1(11Z)/18:1(9Z)) + pinolenyl-coa <=> CoA + Triacylglycerol (18:1(11Z)/18:1(9Z)/18:3(5Z,9Z,12Z)) (rxn34827)
- 1,2-Diacyl-sn-glycerol (1-(9Z)-octadecenoyl,2-(11Z)-octadecenoyl, 18:1(9Z)/18:1(11Z)) + pinolenyl-coa <=> CoA + Triacylglycerol (18:1(9Z)/18:1(11Z)/18:3(5Z,9Z,12Z)) (rxn34833)
- 1,2-Diacyl-sn-glycerol (1,2-di-(9Z)-octadecenoyl, 18:1(9Z)/18:1(9Z)) + pinolenyl-coa <=> CoA + Triacylglycerol (18:1(9Z)/18:1(9Z)/18:3(5Z,9Z,12Z)) (rxn34839)
- pinolenyl-coa + Sulfoquinovosyldiacylglycerol (1-(11Z)-octadecenoyl,2-hexadecanoyl, 18:1(11Z)/16:0) <=> CoA + 2'-O-all-cis-5,9,12-octadecatrienoyl-sulfoquinovosyldiacylglycerol (2'-18:3(5,9,12)/18:1(11Z)/16:0) (rxn35086)
- pinolenyl-coa + Sulfoquinovosyldiacylglycerol (1-(9Z)-octadecenoyl,2-hexadecanoyl, 18:1(9Z)/16:0) <=> CoA + 2'-O-all-cis-5,9,12-octadecatrienoyl-sulfoquinovosyldiacylglycerol (2'-18:3(5,9,12)/18:1(9Z)/16:0) (rxn35087)
- L-2-Lysophosphatidylethanolamine + pinolenyl-coa <=> CoA + phosphatidylethanolamine (18:0/18:3(5Z,9Z,12Z)) (rxn35144)
- 1-Acyl-sn-glycero-3-phosphoethanolamine (18:1(11Z)) + pinolenyl-coa <=> CoA + phosphatidylethanolamine (18:1(11Z)/18:3(5Z,9Z,12Z)) (rxn35148)
- 1-Acyl-sn-glycero-3-phosphoethanolamine (18:1(9Z)) + pinolenyl-coa <=> CoA + phosphatidylethanolamine (18:1(9Z)/18:3(5Z,9Z,12Z)) (rxn35152)
- 1-Acyl-sn-glycero-3-phosphoethanolamine (18:2(9Z,12Z)) + pinolenyl-coa <=> CoA + phosphatidylethanolamine (18:2(9Z,12Z)/18:3(5Z,9Z,12Z)) (rxn35154)